Inflammation, Fibrosis and Cancer: Mechanisms, Therapeutic Options and Challenges
Inflammation, Fibrosis and Cancer: Mechanisms, Therapeutic Options and Challenges. Bocheng Wu, et al. Cancers (Basel). 2022 Feb;14(3):552. PMC8833582, F12

Structures of representative examples of small molecule inhibitors of arachidonic acid pathway.
